Binding of (ant)agonist to liver X receptor
Key event 2218, AOP-Wiki

Level of organisation: Molecular
Downstream events: Altered Liver X receptor activity; Altered, cholesterol metabolism

Part of:
- Reduced oligodendrocyte differentiation during neurodevelopment leading to impaired learning and memory (AOP 525, as molecular initiating event)